Pathway figure: Putative model for the role of WIP1 in HR and in PARP inhibitor sensitivity
Paper: WIP1 Promotes Homologous Recombination and Modulates Sensitivity to PARP Inhibitors. Kamila Burdova, et al. Cells. 2019 Oct;8(10):1258. PMC6830099, F6
Text mining of the figure suggests these Homo sapiens genes: BRCA1, PARP1, PARP2

Caption: Putative model for the role of WIP1 in HR and in PARP inhibitor sensitivity. (A) Under normal conditions, endogenous DNA lesions are efficiently repaired by HR and BER. WIP1 promotes efficiency of HR and limits the extent of p53 pathway activation allowing cells to proliferate. (B) After inhibition of PARP1, BER pathway is impaired (dashed lines) but DNA lesions are efficiently repaired by HR. (C) Combined inhibition of PARP1 and WIP1 impairs both BER and HR (dashed lines) and enhances p53 response leading to accumulation of DNA lesions in G2 cells. Increased DNA damage load triggers the DNA damage response and allows full activation of p53 pathway leading to cell death.
